Organism: Homo sapiens

Regulation collected from pathway and interaction resources:
1. Binding partners, no direction known: UBQLN4 [HPRD, SPIKE; PMID 16713569]

Intercellular roles and location: ecm, extracellular, secreted

Target: BPIFA1
Identifier: Q9NP55
Protein name: BPI fold-containing family A member 1